High-throughput cluster 370
Organism: Saccharomyces cerevisiae S288C
Source: YHTP2008, clusters from affinity purification and mass spectrometry

Subunits:
1. YBR025C
2. YGL039W